A compound

[Properties]
  Formula: C15H26O
  Exact mass: 222.1984
  Mol weight: 222.37

[Classification]
  Lipids > PR  Prenol lipids > PR01 Isoprenoids > PR0103 C15 isoprenoids (sesquiterpenes) > PR010369 Cedrane and isocedrane sesquiterpenoids
  Phytochemical compounds > Terpenoids > Sesquiterpenoids (C15) > Bisabolanes

This compound is alpha-Cedrol.
KEGG compound C09631
Also called: Cedrol

[Cross-references]
  CAS: 77-53-2
  PubChem: 11821
  LIPIDMAPS: LMPR0103690007
  KNApSAcK: C00003112
  NIKKAJI: J9.890F
